MNXR156240: CDP-ethanolamine: diacylglycerol ethanolamine phosphotransferase (18:2(9Z,12Z)/16:0)

Reaction: 1,2-Diacyl-sn-glycerol(18:2(9Z,12Z)/16:0) + CDP-ethanolamine = Phosphatidylethanolamine(18:2(9Z,12Z)/16:0) + CMP
Not balanced or not checked.
Compounds:
- 1,2-Diacyl-sn-glycerol(18:2(9Z,12Z)/16:0) (MNXM1091552; biggM:12dgr182n6160)
- CDP-ethanolamine (MNXM1103456; chebi:57876), C11H19N4O11P2, charge -1, SMILES NC1=NC(=O)N([C@@H]2O[C@H](COP(=O)([O-])OP(=O)([O-])OCC[NH3+])[C@@H](O)[C@H]2O)C=C1
- Phosphatidylethanolamine(18:2(9Z,12Z)/16:0) (MNXM1093889; biggM:pe182n6160)
- CMP (MNXM1103302; chebi:60377), C9H12N3O8P, charge -2, SMILES NC1=NC(=O)N([C@@H]2O[C@H](COP(=O)([O-])[O-])[C@@H](O)[C@H]2O)C=C1

The same reaction in each source database:
- BiGG ETHAPT_LNA_PALM_c (CDP-ethanolamine: diacylglycerol ethanolamine phosphotransferase (18:2(9Z,12Z)/16:0)): CMP C9H12N3O8P + H+ + Phosphatidylethanolamine(18:2(9Z,12Z)/16:0) = CDPethanolamine C11H19N4O11P2 + 1,2-Diacyl-sn-glycerol(18:2(9Z,12Z)/16:0)
